Caption: Control experiments and the proposed reaction pathway. (a) Deuterium-labeling experiments. (b) Experiments to determine the possible intermediates. (c) Stereochemical model for the asymmetric hydrogenation of the endocyclic CC bond in substrate 4. (d) Proposed reaction pathway for the H/D exchange and the asymmetric hydrogenation
Paper: Iridium-Catalyzed
Regio- and Enantioselective Hydrogenation
of 5‑Alkylidene Cyclopentenones. Haipeng Wei, et al. Precis Chem. 2025 Oct 10;4(2). PMC12933482, F3
Pathway figure: Control experiments and the proposed reaction pathway
